MNXR206601: reaction in the MetaNetX namespace

Reaction: (3E,5Z,8Z)-tetradecatrienoyl-CoA = trans-2-cis,cis-4,8-tetradecatrienoyl-CoA
Mass and charge balanced.
Compounds:
- (3E,5Z,8Z)-tetradecatrienoyl-CoA (MNXM1413004; chebi:233828), C35H52N7O17P3S, charge -4, SMILES CCCCC/C=C\C/C=C\C=C\CC(=O)SCCNC(=O)CCNC(=O)[C@H](O)C(C)(C)COP(=O)([O-])OP(=O)([O-])OC[C@H]1O[C@@H](N2C=NC3=C2N=CN=C3N)[C@H](O)[C@@H]1OP(=O)([O-])[O-]
- trans-2-cis,cis-4,8-tetradecatrienoyl-CoA (MNXM1560362; vmhM:CE5118), C35H52N7O17P3S, charge -4, SMILES CCCCC/C=C/CC/C=C/C=C/C(=O)SCCN=C([O-])CCN=C([O-])[C@@H](O)C(C)(C)COP(=O)(O)OP(=O)(O)OC[C@@H]1O[C@H](N2C=NC3=C(N)N=CN=C32)[C@@H](O)[C@H]1OP(=O)([O-])[O-]

The same reaction in each source database:
- VMH RE3000M: (3E,5Z,8Z)-tetradecatrienoyl-CoA => trans-2-cis,cis-4,8-tetradecatrienoyl-CoA
